Reactions and enzymes of one metabolic pathway
1. acetyl-CoA + propanoate = acetate + propanoyl-CoA
   enzyme: propionate CoA-transferase (EC 2.8.3.1); glutaconate CoA-transferase (EC 2.8.3.12); 5-hydroxypentanoate CoA-transferase (EC 2.8.3.14); succinyl-CoA:acetate CoA-transferase (EC 2.8.3.18)
   note: natural substrates
   ids: KEGG R00928; MetaCyc PROPIONATE-COA-TRANSFERASE-RXN; SABIO-RK 170; BRENDA BR48124
2. (R)-lactate + propionyl-CoA = propionate + (R)-lactoyl-CoA
   enzyme: propionate CoA-transferase (EC 2.8.3.1)
   note: This is an alternative substrate reaction of EC 2.8.3.1.; natural substrates
   ids: MetaCyc LACCOA-RXN; BRENDA BS360569
3. propanoyl-CoA + NAD+ = acryloyl-CoA + NADH + H+
   enzyme: acrylyl-CoA reductase (NADPH) (EC 1.3.1.84) [Escherichia coli K-12 acuI]; acrylyl-CoA reductase (NADH) (EC 1.3.1.95)
   note: natural substrates
   ids: MetaCyc RXN-8568; SABIO-RK 14467; BRENDA BR50238
4. (R)-lactoyl-CoA = acryloyl-CoA + H2O
   enzyme: lactoyl-CoA dehydratase (EC 4.2.1.54)
   note: natural substrates
   ids: MetaCyc LACTOYL-COA-DEHYDRATASE-RXN; BRENDA BR3400
Gene names in square brackets are Swiss-Prot proteins with that EC number.

Pathway: pyruvate fermentation to propanoate II (acrylate pathway) (MetaCyc pathway; reactions matched in BKMS-react)